Organism: Mus musculus

Ligands in cell-cell communication lists:
1. Bmp15 (Bone morphogenetic protein 15): listed by LIANA mouse consensus
2. Bmp2 (Bone morphogenetic protein 2): listed by LIANA mouse consensus
3. Bmp7 (Bone morphogenetic protein 7): listed by LIANA mouse consensus
4. Gdf1 (Embryonic growth/differentiation factor 1): listed by LIANA mouse consensus
5. Gdf11 (Growth/differentiation factor 11): listed by LIANA mouse consensus
6. Inhba (Inhibin beta A chain): listed by LIANA mouse consensus

Receptor: Actr2
Protein name: Actin-related protein 2